DDB1: pathway-derived functional interactions
Reactome functional interaction network. Organism: Homo sapiens.

- DDB1 acts on [catalysis, same complex, shared input] RPS27A, UBA52, UBB, UBC.
- DDB1 is acted on by [activation] ACTB, ACTL6A, ACTR5, ACTR8, ELL, INO80, INO80B, INO80C, INO80D, INO80E, MCRS1, NFRKB, RUVBL1, TFPT, YY1.
- DDB1 is acted on by [catalysis, same complex] COPS2, COPS3, COPS4, COPS5, COPS6, COPS7A, COPS7B, COPS8, GPS1.
- DDB1 is acted on by [catalysis] LIG1, LIG3, RNF111, XRCC1.
- DDB1 is acted on by [expression control] NFIC.
- DDB1 is functionally linked, without direction, to [same complex, shared input] AQR, CAND1, CCDC22, CCNH, CDK7, CETN2, CHD1L, COMMD1, ERCC1, ERCC2, ERCC3, ERCC4, ERCC5, ERCC6, GTF2H1, GTF2H2, GTF2H3, GTF2H4, GTF2H5, ISY1, MNAT1, NEDD8, PARP1, PCNA, POLD1, POLD2, POLD3, POLD4, POLK, POLR2A, POLR2B, POLR2C, POLR2D, POLR2E, POLR2F, POLR2G, POLR2H, POLR2I, POLR2J, POLR2K, POLR2L, PPIE, PRPF19, RAD23B, RFC1, RFC2, RFC3, RFC4, RFC5, RPA1, RPA2, RPA3, TCEA1, UBE2M, USP7, UVSSA, XAB2, XPA, XPC, ZNF830.
- DDB1 is functionally linked, without direction, to [same complex] COP1, CUL4A, CUL4B, DCAF10, DCAF11, DCAF13, DCAF16, DCAF17, DCAF4, DCAF5, DCAF6, DCAF7, DCAF8, DDA1, DDB2, DTL, ERCC8, RBBP5, RBBP7, RBX1, SUMO1, SUMO2, SUMO3, WDR5, WDTC1.
- DDB1 is functionally linked, without direction, to [shared input] UBE2N, UBE2V2.